benzoyl-CoA degradation I (aerobic) (MetaCyc pathway; reactions matched in BKMS-react)

1. succinyl-CoA + acetyl-CoA = CoA + 3-oxoadipyl-CoA
   enzyme: acetyl-CoA C-acyltransferase (EC 2.3.1.16) [Homo sapiens HADHB, SCP2, ACAA1, ACAA2; Mus musculus Hadhb, Scp2, Acaa1a, Acaa1b, Acaa2; Saccharomyces cerevisiae S288C POT1; Escherichia coli K-12 fadA, fadI; Arabidopsis thaliana KAT1, PED1, KAT5; Bacillus subtilis subsp. subtilis str. 168 fadA]; 3-oxoadipyl-CoA thiolase (EC 2.3.1.174) [Escherichia coli K-12 paaJ]
   note: natural substrates
   ids: KEGG R00829; MetaCyc RXN-3641; SABIO-RK 1170; BRENDA BR48623
2. benzoyl-CoA + NADPH + H+ + O2 = 2,3-epoxy-2,3-dihydrobenzoyl-CoA + NADP+ + H2O
   enzyme: benzoyl-CoA 2,3-epoxidase (EC 1.14.13.208)
   note: natural substrates
   ids: MetaCyc RXN-2401; BRENDA BR49147
3. 3,4-didehydroadipyl-CoA semialdehyde + NADP+ + H2O = 3,4-didehydroadipyl-CoA + NADPH + H+
   enzyme: 3,4-dehydroadipyl-CoA semialdehyde dehydrogenase (NADP+) (EC 1.2.1.77)
   note: natural substrates
   ids: MetaCyc RXN-11053; SABIO-RK 12491; BRENDA BR49161,BS424721
4. 2,3-epoxy-2,3-dihydrobenzoyl-CoA + 2 H2O = (3Z)-6-oxohex-3-enoyl-CoA + formate
   enzyme: 2,3-epoxybenzoyl-CoA dihydrolase (EC 4.1.2.44)
   note: natural substrates
   ids: MetaCyc RXN-11054; BRENDA BR49206
5. 3,4-Didehydroadipyl-CoA <=> 5-Carboxy-2-pentenoyl-CoA
   enzyme: no enzyme assigned;  (EC 5.3.3)
   note: natural substrates
   ids: MetaCyc RXN-2424
6. 5-Carboxy-2-pentenoyl-CoA + H2O <=> (3S)-3-Hydroxyadipyl-CoA
   enzyme: enoyl-CoA hydratase (EC 4.2.1.17) [Homo sapiens HADHA, ECHS1, EHHADH; Mus musculus Hadha, Echs1, Ehhadh; Escherichia coli K-12 fadB, fadJ, paaF; Arabidopsis thaliana AIM1, ECHIA, At4g16800, MFP2; Bacillus subtilis subsp. subtilis str. 168 fadB]
   note: natural substrates
   ids: KEGG R06942; MetaCyc RXN-2425; BRENDA BS417838
7. (3S)-3-hydroxyadipyl-CoA + NAD+ = 3-oxoadipyl-CoA + NADH + H+
   enzyme: 3-hydroxybutyryl-CoA dehydrogenase (EC 1.1.1.157) [Bacillus subtilis subsp. subtilis str. 168 mmgB]; 3-hydroxyacyl-CoA dehydrogenase (EC 1.1.1.35) [Homo sapiens EHHADH, HSD17B10, HADH; Mus musculus Ehhadh, Hsd17b10, Hadh; Escherichia coli K-12 fadB, fadJ; Arabidopsis thaliana AIM1, MFP2; Bacillus subtilis subsp. subtilis str. 168 fadN]
   note: natural substrates
   ids: KEGG R06941; MetaCyc RXN0-2044; BRENDA BS417822
Gene names in square brackets are Swiss-Prot proteins with that EC number.